Triclosan
Danio rerio, Comparative Toxicogenomics Database, MeSH D014260

Triclosan results in increased expression of mRNA:
- abcb11a, abcc12, abcc2, acsbg1, alas1, alas2, anpepb.1, cd36, cebpa, chia.6, cpt1ab, cyb5r2, cyp46a1.1, cyp46a1.3, cyp51a1, ddit3, eif2ak3, fads2, fasn, fthl27, fto, gba3, gsta.1, gsto1, gsto2, gstp1.1, gstt1b, hkdc1, il1b, lss, mapk12b, me1, mgst3b, mttp, pik3r2, pla2g12a, pparg, scd, slc10a2, slc26a3.2, slc51a, sord, srebf1, tnfa, ugdh, ugt1a7, ugt2a1, ythdf1 (PMID 32143076)
- arr3a, crx, exorh, gnat1, gnat2, gngt1, gngt2a, grk1b, grk7a, guca1aa, ociad2, pdcb, pde6a, pde6c, pde6gb, ppm1na, rbp4l, rcvrn2, rcvrn3, rcvrna, rcvrnb, saga (PMID 30336175)
- atf3, atf5b, il17ra1a, mknk2b, notch1a (PMID 27538710)
- nanog, pou5f3, sox2 (PMID 24879426)
- vtg1 (PMID 22941308)

Triclosan results in decreased expression of mRNA:
- actc1b, angpt1, clca1, cnmd, csf1ra, csf2rb, cxcl12b, flt4, gjb1b, hbaa2, hbba2, hoxa3a, hoxa5a, hoxc4a, hoxc5a, mylpfa, pvalb1, pvalb2, pvalb3, sc:d191, slc25a14, tgfbr2b, tnfsf10, tnni2b.2, znrf2a (PMID 30336175)
- abcg1, acox1, akr1a1a, arnt, cacna1da, cyp2r1, cyp7a1, dgat2, mettl14, pparda, scarb1, slc26a6l1, slc34a2a, slc5a1, slc6a19b, socs2, treh (PMID 32143076)
- apoba, c3a.1, fabp10a, gpx4a, hp, matn1, rbp2b, rorab, tfa (PMID 27538710)

Triclosan affects the expression of mRNA:
- apoba, apoc2, apoea, lipca, lpla, ythdc1 (PMID 32143076)
- etv5a, lingo1b (PMID 32060586)

Triclosan results in increased expression of protein:
- cebpa, fto (PMID 32143076)

Triclosan results in decreased activity of protein:
- ache (PMID 34942273)

Triclosan binds to protein:
- esr1 (PMID 22941308)

Interactions in context:
- Melatonin inhibits the reaction [Triclosan results in decreased activity of ACHE protein] (PMID 34942273)
- Triclosan inhibits the reaction [[6-fluorotestosterone co-treated with Norgestrel] binds to and results in increased activity of AR protein] (PMID 33049310)
- [Caffeine co-treated with carbendazim co-treated with 2-hydroxyatrazine co-treated with Diuron co-treated with Malathion co-treated with Estradiol Congeners co-treated with bisphenol A co-treated with fipronil co-treated with Triclosan] results in decreased expression of CAT mRNA (PMID 29960196)
- [Caffeine co-treated with carbendazim co-treated with 2-hydroxyatrazine co-treated with Diuron co-treated with Malathion co-treated with Estradiol Congeners co-treated with bisphenol A co-treated with fipronil co-treated with Triclosan] results in increased expression of CYP19A1B mRNA (PMID 29960196)
- [Caffeine co-treated with carbendazim co-treated with 2-hydroxyatrazine co-treated with Diuron co-treated with Malathion co-treated with Estradiol Congeners co-treated with bisphenol A co-treated with fipronil co-treated with Triclosan] results in increased expression of CYP1A mRNA (PMID 29960196)
- Triclosan binds to and results in increased activity of ESR1 protein (PMID 33049310)
- Triclosan binds to and results in increased activity of ESR2A protein (PMID 33049310)
- Triclosan binds to and results in increased activity of ESR2B protein (PMID 33049310)
- [monoethyl phthalate co-treated with monobutyl phthalate co-treated with mono-benzyl phthalate co-treated with mono-(2-ethylhexyl)phthalate co-treated with monoisononylphthalate co-treated with Triclosan co-treated with perfluorohexanesulfonic acid co-treated with perfluorooctanoic acid co-treated with perfluorooctane sulfonic acid] results in increased expression of FABP4A mRNA (PMID 31470313)
- Triclosan binds to and results in increased activity of PPARG protein (PMID 33049310)
- Triclosan binds to and results in increased activity of THRAA protein (PMID 33049310)
- Triclosan binds to and results in increased activity of THRB protein (PMID 33049310)
- Triclosan inhibits the reaction [Triiodothyronine binds to THRB protein] (PMID 29409039)

Effects on cell and tissue processes:
- Triclosan affects brain development, in Embryo, Nonmammalian (PMID 32060586)
- Triclosan results in decreased cell development, in Oligodendrocyte Precursor Cells (PMID 32060586)
- [Triclosan affects cholesterol metabolic process] which results in increased abundance of Cholesterol, in Embryo, Nonmammalian (PMID 32143076)
- [Triclosan affects cholesterol metabolic process] which results in increased abundance of Cholesterol, in Liver (PMID 32143076)
- Triclosan affects circadian sleep/wake cycle (PMID 32060586)
- [Triclosan affects larval development] which affects circadian sleep/wake cycle (PMID 32060586)
- Melatonin inhibits the reaction [Triclosan results in increased detection of oxidative stress], in Brain (PMID 34942273)
- Triclosan results in increased detection of oxidative stress, in Brain (PMID 34942273)
- Triclosan affects embryo development, in Embryo, Nonmammalian (PMID 32143076)
- [monoethyl phthalate co-treated with monobutyl phthalate co-treated with mono-benzyl phthalate co-treated with mono-(2-ethylhexyl)phthalate co-treated with monoisononylphthalate co-treated with Triclosan co-treated with perfluorohexanesulfonic acid co-treated with perfluorooctanoic acid co-treated with perfluorooctane sulfonic acid] results in increased fat cell proliferation, in Embryo, Nonmammalian, Intra-Abdominal Fat (PMID 31470313)
- Triclosan results in decreased hatching, in Embryo, Nonmammalian (PMID 32060586)
- Triclosan affects host-mediated regulation of intestinal microbiota composition, in Embryo, Nonmammalian (PMID 31504981)
- Triclosan affects larval development (PMID 32060586)
- [Triclosan affects larval development] which affects response to light stimulus (PMID 32060586)
- [Triclosan affects larval development] which affects spinal cord development (PMID 32060586)
- [Triclosan affects larval development] which results in decreased locomotion involved in locomotory behavior (PMID 32060586)
- [Triclosan affects lipid metabolic process] which results in increased abundance of Lipids, in Liver (PMID 32143076)
- Triclosan affects locomotion involved in locomotory behavior (PMID 32060586)
- [monoethyl phthalate co-treated with monobutyl phthalate co-treated with mono-benzyl phthalate co-treated with mono-(2-ethylhexyl)phthalate co-treated with monoisononylphthalate co-treated with Triclosan co-treated with perfluorohexanesulfonic acid co-treated with perfluorooctanoic acid co-treated with perfluorooctane sulfonic acid] results in decreased metabolic process, in Embryo, Nonmammalian (PMID 31470313)
- Triclosan affects phosphatidylcholine metabolic process, in Embryo, Nonmammalian (PMID 36935584)
- [Triclosan affects phosphatidylcholine metabolic process] which results in increased abundance of Phosphatidylcholines, in Embryo, Nonmammalian (PMID 36935584)
- Triclosan affects phosphatidylethanolamine metabolic process, in Embryo, Nonmammalian (PMID 36935584)
- [Triclosan affects phosphatidylethanolamine metabolic process] which results in increased abundance of phosphatidylethanolamine, in Embryo, Nonmammalian (PMID 36935584)
- Triclosan affects regulation of heart rate, in Embryo, Nonmammalian (PMID 36935584)
- Triclosan affects response to light stimulus (PMID 32060586)
- Triclosan affects spinal cord development (PMID 32060586)
- Triclosan affects triglyceride metabolic process, in Embryo, Nonmammalian (PMID 36935584)
- [Triclosan affects triglyceride metabolic process] which results in increased abundance of Triglycerides, in Embryo, Nonmammalian (PMID 32143076, 36935584)
- [Triclosan affects triglyceride metabolic process] which results in increased abundance of Triglycerides, in Liver (PMID 32143076)
